Protein: Atm (ataxia telangiectasia mutated)
Species: Mus musculus
Database: PhosphoSitePlus regulatory sites
Protein type: DNA repair, damage; EC 2.7.11.1; KINASE; Kinase, protein; Protein kinase, Ser/Thr (non-receptor); Protein kinase, atypical; Tumor suppressor
UniProt: Q62388

Modified sites with a known effect (3):
- S367 phosphorylation: DTRSVEIsQSYVTQR | process: chromatin organization, altered | PMID 19047460
- S1899 phosphorylation: PANSDSEsENFLRCC | process: chromatin organization, altered | PMID 19047460
- S1987 phosphorylation: SPTFEEGsQGTTISS | function: intracellular localization; enzymatic activity, induced | process: DNA repair, induced; chromatin organization, altered | PMID 16906133; 17244605; 19047460; 25101980; 33753455
